Ortholog: casein kinase 1, epsilon
KEGG ortholog K08960
Symbol: CSNK1E
EC: 2.7.11.1

[Pathways]
  FoxO signaling pathway (map04068)
  Wnt signaling pathway (map04310)
  Hedgehog signaling pathway (map04340)
  Hedgehog signaling pathway - fly (map04341)
  Hippo signaling pathway (map04390)
  Hippo signaling pathway - fly (map04391)
  Hippo signaling pathway - multiple species (map04392)
  Circadian rhythm (map04710)
  Circadian rhythm - fly (map04711)
  Alzheimer disease (map05010)
  Pathways of neurodegeneration - multiple diseases (map05022)

[Functional classification]
  KEGG Orthology (KO) > Brite Hierarchies > Protein families: metabolism > Protein kinases
  KEGG Orthology (KO) > Brite Hierarchies > Protein families: genetic information processing > Chromosome and associated proteins
  Enzymes > 2. Transferases > 2.7  Transferring phosphorus-containing groups > 2.7.11  Protein-serine/threonine kinases > 2.7.11.1  non-specific serine/threonine protein kinase
  Protein kinases > Serine/threonine kinases: CK1 group > CK1 family [OT]
  Chromosome and associated proteins > Eukaryotic type > Centrosome formation proteins > Kinases and associated factors

[Genes in model organisms]
  Homo sapiens (human): TPTEP2-CSNK1E, CSNK1E
  Mus musculus (house mouse): Csnk1e
  Drosophila melanogaster (fruit fly): dco
  Arabidopsis thaliana (thale cress): ADK1, CKL13, ckl10, CKI1, CKL6, ckl8, ckl7
  Rattus norvegicus (rat): Csnk1e
  Danio rerio (zebrafish): csnk1e
  Oryza sativa japonica (Japanese rice): 4331096, 4348890

[References]
  Fish KJ et al. Isolation and characterization of human casein kinase I epsilon (CKI), a novel member of the CKI gene family. J Biol Chem 270:14875-83 (1995) PMID:7797465
  Okamura A et al. Involvement of casein kinase Iepsilon in cytokine-induced granulocytic differentiation. Blood 103:2997-3004 (2004) doi:10.1182/blood-2003-08-2768
